Organism: Homo sapiens
Source: UniProt family, family

Members (8):
MCM2, MCM3, MCM4, MCM5, MCM6, MCM7, MCM8, MCM9

Category: MCM